ETC-159
Homo sapiens, Comparative Toxicogenomics Database, MeSH C000620782

ETC-159 results in decreased expression of mRNA:
- ACTA2, COL1A1, TGFB1, WNT1, WNT10A, WNT10B, WNT3A, WNT6 (PMID 39647516)

ETC-159 results in decreased expression of protein:
- ACTA2, COL1A1 (PMID 39647516)
